UMP biosynthesis via salvage pathway in Trichlorobacter lovleyi (strain ATCC BAA-1151 / DSM 17278 / SZ) (Geobacter lovleyi)

Class: Pyrimidine metabolism

Sub-pathway: UMP from uracil
Step 1 of 1: Uracil phosphoribosyltransferase, gene upp (Glov_1078), UniProt B3E677, EC 2.4.2.9
  UMP + diphosphate = 5-phospho-alpha-D-ribose 1-diphosphate + uracil [RHEA:13017]
  Cofactors: Mg(2+)
  Regulation: Allosterically activated by GTP.
  Function: Catalyzes the conversion of uracil and 5-phospho-alpha-D-ribose 1-diphosphate (PRPP) to UMP and diphosphate.
  Evidence for the pathway: by sequence model
